4'-methoxy, 6,7-dihydroxyisoflavone (cpd28839) in ModelSEED biochemistry

formula C16H14O5, charge 0, mass 286.284

Formed in:
- 4'-methoxy, 2,6,7-trihydroxyisoflavone <=> 4'-methoxy, 6,7-dihydroxyisoflavone (rxn28822, EC 4.2.1.-)
Consumed in:
- S-Adenosyl-L-methionine + 4'-methoxy, 6,7-dihydroxyisoflavone <=> S-Adenosyl-homocysteine + H+ + alfalone (rxn28823, EC 2.1.1.-)
- S-Adenosyl-L-methionine + 4'-methoxy, 6,7-dihydroxyisoflavone <=> S-Adenosyl-homocysteine + 4 H+ + Afrormosin (rxn28824, EC 2.1.1.-)